Reaction: 2-Methylanisole + GcoA <-> Enzyme-ligand complex (SABIO-RK)

Amycolatopsis sp.: With reduced flavin or flavoprotein as one donor, and incorporation of one atom of oxygen (EC 1.14.14), gcoA (P0DPQ7). Source: A promiscuous cytochrome P450 aromatic O-demethylase for lignin bioconversion (PMID 29950589).
  - 2-Methylanisole + GcoA => Enzyme-ligand complex